Carbohydrates and related molecules in Bacillus subtilis subsp. subtilis str. 168
Subsystem of iYO844, a genome-scale metabolic model of Bacillus subtilis subsp. subtilis str. 168. It holds 196 reactions and 154 genes.

- Starch → Dextrin in the extracellular space. Alpha amylase (EC 3.2.1.1), encoded by amyE. MetaNetX MNXR95154.
- D-Fructose 1-phosphate ⇌ Dihydroxyacetone phosphate + D-Glyceraldehyde in the cytosol. D Fructose 1 phosphate D glyceraldehyde 3 phosphate lyase (EC 4.1.2.13), encoded by fbaA or iolJ. Rhea 30851, 30853; KEGG R02568; MetaNetX MNXR99460.
- D-Fructose 1,6-bisphosphate ⇌ Dihydroxyacetone phosphate + Glyceraldehyde 3-phosphate in the cytosol. Fructose-bisphosphate aldolase (EC 4.1.2.13), encoded by iolJ or fbaA. Rhea 14729, 14732; KEGG R01068; MetaNetX MNXR99459.
- Dihydroxyacetone phosphate + H+ + NADH ⇌ Glycerol 3-phosphate + NAD+ in the cytosol. Glycerol 3 phosphate dehydrogenase  NAD (EC 1.1.1.8, 1.1.1.94), encoded by gpsA. Rhea 11092, 11093; KEGG R00842; MetaNetX MNXR99876.
- Glycerol 3-phosphate + Menaquinone 7 → Dihydroxyacetone phosphate + Menaquinol 7 in the cytosol. Glycerol 3 phosphate dehydrogenase  menaquinone 7, encoded by glpD. MetaNetX MNXR99879.
- Dihydroxyacetone phosphate → Methylglyoxal + Phosphate in the cytosol. Methylglyoxal synthase (EC 4.2.3.3), encoded by mgsA. Rhea 17939, 17938; KEGG R01016; MetaNetX MNXR101551.
- L-Rhamnulose 1-phosphate ⇌ Dihydroxyacetone phosphate + L-Lactaldehyde in the cytosol. Rhamnulose-1-phosphate aldolase (EC 4.1.2.19), no gene assigned. Rhea 19689, 19691; KEGG R02263; MetaNetX MNXR104043.
- D-Tagatose 1,6-biphosphate ⇌ Dihydroxyacetone phosphate + Glyceraldehyde 3-phosphate in the cytosol. Tagatose-bisphosphate aldolase (EC 4.1.2.40), no gene assigned. Rhea 22949, 22950; KEGG R01069; MetaNetX MNXR104798.
- Dihydroxyacetone phosphate ⇌ Glyceraldehyde 3-phosphate in the cytosol. Triose-phosphate isomerase (EC 5.3.1.1), encoded by tpiA. Rhea 18587, 18588; KEGG R01015; MetaNetX MNXR104918.
- Glyceraldehyde 3-phosphate + NAD+ + Phosphate → 3-Phospho-D-glyceroyl phosphate + H+ + NADH in the cytosol. Glyceraldehyde-3-phosphate dehydrogenase (EC 1.2.1.12, 1.2.1.59), encoded by gapA. Rhea 10303, 10300; KEGG R01061; MetaNetX MNXR100040.
- 3-Phospho-D-glyceroyl phosphate + H+ + NADPH → Glyceraldehyde 3-phosphate + NADP+ + Phosphate in the cytosol. Glyceraldehyde-3-phosphate dehydrogenase (NAD(P)+) (phosphorylating) (EC 1.2.1.13, 1.2.1.59), encoded by gapB. Rhea 10296, 10298; KEGG R01063; MetaNetX MNXR100041.
- Glyceraldehyde 3-phosphate + H+ + Pyruvate → CO2 + 1-deoxy-D-xylulose 5-phosphate in the cytosol. 1-deoxy-D-xylulose 5-phosphate synthase (EC 2.2.1.7), encoded by dxs. Rhea 12605, 12607; KEGG R05636; MetaNetX MNXR97831.
- 1-deoxy-D-xylulose 5-phosphate + H+ + NADPH → 2-C-methyl-D-erythritol 4-phosphate + NADP+ in the cytosol. 1-deoxy-D-xylulose reductoisomerase (EC 1.1.1.267), encoded by dxr. Rhea 13720, 13717; KEGG R05688; MetaNetX MNXR97830.
- Glyceraldehyde 3-phosphate + Sedoheptulose 7-phosphate ⇌ D-Erythrose 4-phosphate + D-Fructose 6-phosphate in the cytosol. Transaldolase (EC 2.2.1.2), encoded by tal. Rhea 17056, 17055; KEGG R01827; MetaNetX MNXR104715.
- D-Erythrose 4-phosphate + D-Xylulose 5-phosphate ⇌ D-Fructose 6-phosphate + Glyceraldehyde 3-phosphate in the cytosol. Transketolase (EC 2.2.1.1), encoded by tktA. Rhea 27627, 27628; KEGG R01830; MetaNetX MNXR104869.
- D-Mannose 6-phosphate ⇌ D-Fructose 6-phosphate in the cytosol. Mannose-6-phosphate isomerase (EC 5.3.1.8), encoded by manA or pmiA. KEGG R01819; MetaNetX MNXR101382.
- D-Mannitol 1-phosphate + NAD+ ⇌ D-Fructose 6-phosphate + H+ + NADH in the cytosol. Mannitol-1-phosphate 5-dehydrogenase (EC 1.1.1.17), encoded by mtlD. Rhea 19664, 19663; KEGG R02703; MetaNetX MNXR101311.
- D-Glucose 6-phosphate ⇌ D-Fructose 6-phosphate in the cytosol. Glucose-6-phosphate isomerase (EC 5.3.1.9), encoded by pgi. MetaNetX MNXR102535.
- ATP + D-Fructose 6-phosphate → ADP + D-Fructose 1,6-bisphosphate + H+ in the cytosol. Phosphofructokinase (EC 2.7.1.11), encoded by pfkA. Rhea 16111, 16109; MetaNetX MNXR102507.
- D-Fructose 1,6-bisphosphate + H2O → D-Fructose 6-phosphate + Phosphate in the cytosol. Fructose-bisphosphatase (EC 3.1.3.11), encoded by fbp. Rhea 11067, 11065; MetaNetX MNXR99465.
- Alpha-D-Ribose 5-phosphate + D-Xylulose 5-phosphate ⇌ Glyceraldehyde 3-phosphate + Sedoheptulose 7-phosphate in the cytosol. Transketolase (EC 2.2.1.1), encoded by tktA. MetaNetX MNXR104868.
- 3-Phospho-D-glycerate + ATP ⇌ 3-Phospho-D-glyceroyl phosphate + ADP in the cytosol. Phosphoglycerate kinase (EC 2.7.2.3), encoded by pgk. Rhea 14801, 14804; KEGG R01512; MetaNetX MNXR102538.
- H2O + L-Lactaldehyde + NAD+ → 2 H+ + L-Lactate + NADH in the cytosol. Lactaldehyde dehydrogenase (EC 1.2.1.22), encoded by aldX or aldY or dhaS. Rhea 14279, 14277; KEGG R01446; MetaNetX MNXR101018.
- D-Glyceraldehyde + H+ + NADPH ⇌ Glycerol + NADP+ in the cytosol. Alcohol dehydrogenase  glycerol  NADP (EC 1.1.1.372, 1.1.1.72, 1.1.1.21, 1.1.1.2), encoded by akrN or iolS. Rhea 23594, 23595; KEGG R01041; MetaNetX MNXR95711.
- L Glyceraldehyde + H+ + NADPH ⇌ Glycerol + NADP+ in the cytosol. Alcohol dehydrogenase  L glyceraldehyde to glycerol  NADP (EC 1.1.1.372), encoded by akrN or iolS. Rhea 38114, 38112; KEGG R10563; MetaNetX MNXR95710.
- ATP + Glycerol → ADP + Glycerol 3-phosphate + H+ in the cytosol. Glycerol kinase (EC 2.7.1.30), encoded by glpK. Rhea 21644, 21645; KEGG R00847; MetaNetX MNXR100348.
- D-Glyceraldehyde + H2O + NAD+ → (R)-Glycerate + 2 H+ + NADH in the cytosol. D-Glyceraldehyde dehydrogenase (EC 1.2.1.3), encoded by aldY or dhaS or aldX. Rhea 30786, 30783; KEGG R01752; MetaNetX MNXR100310.
- ATP + (R)-Glycerate → 3-Phospho-D-glycerate + ADP + H+ in the cytosol. Glycerate kinase (EC 2.7.1.31), encoded by glxK. Rhea 23518, 23519; KEGG R01514; MetaNetX MNXR100328.
- D-Glycerate 2-phosphate ⇌ 3-Phospho-D-glycerate in the cytosol. Phosphoglycerate mutase (EC 5.4.2.1, 5.4.2.11, 5.4.2.12), encoded by pgm. Rhea 15902, 15903; KEGG R01518; MetaNetX MNXR102547.
- (R)-Glycerate + NAD+ ⇌ 2 Hydroxy 3 oxopropanoate + H+ + NADH in the cytosol. 2 hydroxy 3 oxopropionate reductase  NAD (EC 1.1.1.60), encoded by ohaC. Rhea 18846, 18845; KEGG R01745; MetaNetX MNXR100682.
- Arbutin 6-phosphate + H2O → D-Glucose 6-phosphate + Hydroquinone in the cytosol. Arbutin 6-phosphate glucohydrolase (EC 3.2.1.86), encoded by licH or bglA. MetaNetX MNXR95165.
- D-Glucose 6-phosphate + NADP+ → 6-phospho-D-glucono-1,5-lactone + H+ + NADPH in the cytosol. Glucose 6-phosphate dehydrogenase (EC 1.1.1.363, 1.1.1.49), encoded by zwf. Rhea 15842, 15843; KEGG R00835; MetaNetX MNXR99907.
- 6-phospho-D-glucono-1,5-lactone + H2O → 6-Phospho-D-gluconate + H+ in the cytosol. 6-phosphogluconolactonase (EC 3.1.1.31), no gene assigned. Rhea 12559, 12556; KEGG R02035; MetaNetX MNXR102539.
- ATP + D Gluconate ⇌ 6-Phospho-D-gluconate + ADP + H+ in the cytosol. Gluconokinase (EC 2.7.1.12), encoded by gntK. Rhea 19434, 19436; KEGG R01737; MetaNetX MNXR100390.
- 6-Phospho-D-gluconate + NADP+ ⇌ CO2 + NADPH + D-Ribulose 5-phosphate in the cytosol. Phosphogluconate dehydrogenase (EC 1.1.1.44, 1.1.1.351), encoded by gndA. Rhea 10116, 10117; KEGG R01528; MetaNetX MNXR100389.
- D-Ribulose 5-phosphate ⇌ D-Xylulose 5-phosphate in the cytosol. Ribulose 5-phosphate 3-epimerase (EC 5.1.3.1), encoded by rpe. Rhea 13677, 13680; KEGG R01529; MetaNetX MNXR104083.
- L-Ribulose 5-phosphate ⇌ D-Xylulose 5-phosphate in the cytosol. L-ribulose-phosphate 4-epimerase (EC 5.1.3.4), encoded by araD. Rhea 22370, 22371; KEGG R05850; MetaNetX MNXR103434.
- Alpha-D-Ribose 5-phosphate ⇌ D-Ribulose 5-phosphate in the cytosol. Ribose-5-phosphate isomerase (EC 5.3.1.6), encoded by rpiB. MetaNetX MNXR104084.
- D-Glucose 6-phosphate ⇌ Beta D glucose 6 phosphate in the cytosol. Glucose 6 phosphate isomerase (EC 5.3.1.9, 5.1.3.15), encoded by pgi. MetaNetX MNXR99909.
- Beta D glucose 6 phosphate ⇌ Beta D Glucose 1 phosphate in the cytosol. B phosphoglucomutase (EC 5.4.2.6), encoded by mdxM. Rhea 20116, 20115; KEGG R02728; MetaNetX MNXR102549.
- D-Glucose 1-phosphate ⇌ D-Glucose 6-phosphate in the cytosol. Phosphoglucomutase (EC 5.4.2.2, 5.4.2.8, 5.4.2.5), encoded by glmM. KEGG R08639; MetaNetX MNXR102548.
- 4-Aminobutanal + H2O + NAD+ → 4-Aminobutanoate + 2 H+ + NADH in the cytosol. Aminobutyraldehyde dehydrogenase (EC 1.2.1.19, 1.2.1.3, 1.2.1.-), encoded by dhaS or aldY or aldX. Rhea 19108, 19105; KEGG R02549; MetaNetX MNXR95191.
- (S)-2-Acetolactate + H+ → R Acetoin + CO2 in the cytosol. Acetolactate decarboxylase (EC 4.1.1.5), encoded by alsD. Rhea 21580, 21582; KEGG R02948; MetaNetX MNXR95270.
- R Acetoin + CoA + NAD+ → Acetaldehyde + Acetyl-CoA + H+ + NADH in the cytosol. Acetoin dehydrogenase, encoded by (acuA and acuB and acuC) or (acoA and acoB and acoC and acoL). MetaNetX MNXR95420.
- Ethanol + NADP+ ⇌ Acetaldehyde + H+ + NADPH in the cytosol. Alcohol dehydrogenase (ethanol, NADP) (EC 1.1.1.71, 1.1.1.21, 1.1.1.2, 1.1.1.1, 1.1.1.184), encoded by adhB or adhA. KEGG R00746; MetaNetX MNXR95726.
- Acetaldehyde + H2O + NAD+ → Acetate + 2 H+ + NADH in the cytosol. Aldehyde dehydrogenase (acetaldehyde, NAD) (EC 1.2.1.3, 1.2.1.5), encoded by aldX or aldY or dhaS. Rhea 25294, 25297; KEGG R00710; MetaNetX MNXR95749.
- Acetate + ATP ⇌ Acetyl phosphate + ADP in the cytosol. Acetate kinase (EC 2.7.2.15, 2.7.2.1), encoded by ackA. Rhea 11354, 11355; KEGG R00315; MetaNetX MNXR95269.
- Acetyl-CoA + Phosphate ⇌ Acetyl phosphate + CoA in the cytosol. Phosphotransacetylase (EC 2.3.1.8), encoded by pta. Rhea 19521, 19523; KEGG R00230; MetaNetX MNXR103319.
- Acetate + ATP + CoA → Acetyl-CoA + AMP + Diphosphate in the cytosol. Acetyl-CoA synthetase (EC 6.2.1.1), encoded by acsA. Rhea 23179, 23178; KEGG R00235; MetaNetX MNXR95413.
- Acetyl-CoA + H2O + Oxaloacetate → Citrate + CoA + H+ in the cytosol. Citrate synthase (EC 2.3.3.16, 2.3.3.1, 2.3.3.3), encoded by citA or citZ. Rhea 16847, 16846; KEGG R00351; MetaNetX MNXR96920.
- Citrate ⇌ Isocitrate in the cytosol. Aconitate hydratase (EC 4.2.1.3), encoded by citB. Rhea 10339, 10336; KEGG R01324; MetaNetX MNXR95384.
- Isocitrate + NADP+ ⇌ 2-Oxoglutarate + CO2 + NADPH in the cytosol. Isocitrate dehydrogenase (NADP) (EC 1.1.1.42), encoded by icd. Rhea 19629, 19630; KEGG R00267; MetaNetX MNXR100781.
- 2-Oxoglutarate + CoA + NAD+ → CO2 + NADH + Succinyl-CoA in the cytosol. 2-Oxogluterate dehydrogenase (EC 1.2.1.52, 2.3.1.61, 1.8.1.4, 1.2.4.2), encoded by odhA and odhB and pdhD. Rhea 27789, 27788; KEGG R08549; MetaNetX MNXR95655.
- Acetoacetate + Succinyl-CoA ⇌ Acetoacetyl-CoA + Succinate in the cytosol. 3-oxoacid CoA-transferase (Succinyl-CoA: acetoacetate) (EC 2.8.3.5), encoded by scoA and scoB. Rhea 25481, 25483; KEGG R00410; MetaNetX MNXR102148.
- Acetoacetyl-CoA + Acetyl-CoA + H2O → CoA + H+ + Hydroxymethylglutaryl CoA in the cytosol. Hydroxymethylglutaryl CoA synthase (EC 2.3.3.10), encoded by pksG. MetaNetX MNXR100660.
- Methylisocitrate ⇌ Pyruvate + Succinate in the cytosol. Methylisocitrate lyase (EC 4.1.3.30), encoded by mmgF. Rhea 16812, 16811; KEGG R00409; MetaNetX MNXR101415.
- ATP + H2O + Pyruvate → AMP + 2 H+ + Phosphoenolpyruvate + Phosphate in the cytosol. Phosphoenolpyruvate synthase (EC 2.7.9.2), encoded by yppS. Rhea 11364, 11367; KEGG R00199; MetaNetX MNXR103140.
- N-Acetyl-D-mannosamine + H2O + Phosphoenolpyruvate ⇌ N-Acetylneuraminate + Phosphate in the cytosol. N-Acetylneuraminate pyruvate-lyase (EC 2.5.1.56), no gene assigned. Rhea 19275, 19273; KEGG R01804; MetaNetX MNXR95297.
- D-Glycerate 2-phosphate ⇌ H2O + Phosphoenolpyruvate in the cytosol. Enolase (EC 4.2.1.11), encoded by eno. Rhea 10166, 10165; KEGG R00658; MetaNetX MNXR97932.
- ADP + H+ + Phosphoenolpyruvate → ATP + Pyruvate in the cytosol. Pyruvate kinase (EC 2.7.1.40), encoded by pyk. Rhea 18160, 18159; KEGG R00200; MetaNetX MNXR103371.
- ATP + Bicarbonate + Pyruvate → ADP + H+ + Oxaloacetate + Phosphate in the cytosol. Pyruvate carboxylase (EC 6.4.1.1), encoded by pycA. Rhea 20847, 20844; KEGG R00344; MetaNetX MNXR102391.
- H2O + Oxaloacetate + Propanoyl-CoA → 2-Methylcitrate + CoA + H+ in the cytosol. 2-methylcitrate synthase (EC 2.3.3.5), encoded by mmgD. Rhea 23781, 23780; KEGG R00931; MetaNetX MNXR101417.
- 2-Methylcitrate ⇌ Methylisocitrate in the cytosol. Methyl cis aconitase, encoded by mmgE. MetaNetX MNXR95385.
- L-Malate + NAD+ ⇌ H+ + NADH + Oxaloacetate in the cytosol. Malate dehydrogenase (EC 1.1.1.37, 1.1.1.299), encoded by mdh. Rhea 21432, 21433; KEGG R00342; MetaNetX MNXR101439.
- ATP + Oxaloacetate → ADP + CO2 + Phosphoenolpyruvate in the cytosol. Phosphoenolpyruvate carboxykinase (EC 4.1.1.49), encoded by pckA. Rhea 18620, 18618; KEGG R00341; MetaNetX MNXR103099.
- CoA + NAD+ + Pyruvate → Acetyl-CoA + CO2 + NADH in the cytosol. Pyruvate dehydrogenase (EC 1.8.1.4, 1.2.1.51, 1.2.4.1, 2.3.1.12), encoded by (pdhA and pdhB) and pdhC and pdhD. Rhea 28043, 28045; KEGG R00209; MetaNetX MNXR102425.
- Acetyl-CoA + Maltose → Acetyl-maltose + CoA in the cytosol. Maltose O-acetyltransferase (EC 2.3.1.79), encoded by maa. KEGG R01556, R06251; MetaNetX MNXR101351.
- FAD + Succinate ⇌ FADH2 + Fumarate in the cytosol. Succinate dehydrogenase (EC 1.3.5.1), encoded by sdhC and sdhA and sdhB. Rhea 30345, 30344; KEGG R00408; MetaNetX MNXR99636.
- Fumarate + H2O ⇌ L-Malate in the cytosol. Fumarase (EC 4.2.1.2), encoded by fumC. Rhea 12463, 12461; KEGG R01082; MetaNetX MNXR99705.
- L-Malate + NADP+ → CO2 + NADPH + Pyruvate in the cytosol. Malic enzyme (NADP) (EC 1.1.1.40), encoded by maeB. Rhea 18255, 18256; KEGG R00216; MetaNetX MNXR101443.
- ATP + CoA + Succinate ⇌ ADP + Phosphate + Succinyl-CoA in the cytosol. Succinyl-CoA synthetase (ADP-forming) (EC 6.2.1.5), encoded by sucC and sucD. Rhea 17664, 17663; KEGG R00405; MetaNetX MNXR104635.
- R R 2 3 Butanediol + NAD+ ⇌ R Acetoin + H+ + NADH in the cytosol. R R  butanediol dehydrogenase (EC 1.1.1.4), encoded by bdhA. MetaNetX MNXR96327.
- D Arabinose ⇌ D-Ribulose in the cytosol. L-fucose isomerase (EC 5.3.1.3), no gene assigned. Rhea 13849, 13852; KEGG R01577; MetaNetX MNXR95909.
- ATP + D-Ribulose → ADP + H+ + D-Ribulose 5-phosphate in the cytosol. D-ribulokinase (D-ribulose) (EC 2.7.1.16, 2.7.1.47), encoded by araB. Rhea 17601, 17602; KEGG R01526; MetaNetX MNXR103432.
- D-Altronate → 2-Dehydro-3-deoxy-D-gluconate + H2O in the cytosol. Altronate hydrolase (EC 4.2.1.7), encoded by uxaA. Rhea 15959, 15960; KEGG R01540; MetaNetX MNXR138045.
- 2-Dehydro-3-deoxy-D-gluconate + ATP → 2-Dehydro-3-deoxy-D-gluconate 6-phosphate + ADP + H+ in the cytosol. 2-dehydro-3-deoxygluconokinase (EC 2.7.1.45, 2.7.1.178), encoded by kdgK. Rhea 14799, 14797; KEGG R01541; MetaNetX MNXR138209.
- 2-Dehydro-3-deoxy-D-gluconate 6-phosphate → Glyceraldehyde 3-phosphate + Pyruvate in the cytosol. 2-dehydro-3-deoxy-phosphogluconate aldolase (EC 4.1.2.14, 4.1.2.55), encoded by kdgA. Rhea 17092, 17091; KEGG R05605; MetaNetX MNXR97897.
- L-Arabinose + H+ + NADPH ⇌ L Arabinitol + NADP+ in the cytosol. Arabinose reductase (EC 1.1.1.21, 1.1.1.2), encoded by ytbE or pgoN. MetaNetX MNXR95911.
- L-Arabinose ⇌ L-Ribulose in the cytosol. L-arabinose isomerase (EC 5.3.1.4, 5.3.1.5), encoded by araA. MetaNetX MNXR95922.
- ATP + L-Ribulose → ADP + H+ + L-Ribulose 5-phosphate in the cytosol. L-ribulokinase (L-ribulose) (EC 2.7.1.16), encoded by araB. Rhea 22075, 22072; KEGG R02439; MetaNetX MNXR103433.
- ADPribose + H2O → AMP + 2 H+ + Alpha-D-Ribose 5-phosphate in the cytosol. ADPribose diphosphatase (EC 3.6.1.13), encoded by nudF. MetaNetX MNXR95480.
- ATP + D-Ribose ⇌ ADP + H+ + Alpha-D-Ribose 5-phosphate in the cytosol. Ribokinase (EC 2.7.1.15), encoded by rbsK. MetaNetX MNXR103431.
- N-Acetyl-D-glucosamine 6-phosphate + H2O → Acetate + D-Glucosamine 6-phosphate in the cytosol. N-acetylglucosamine-6-phosphate deacetylase (EC 3.5.1.25), encoded by nagA. Rhea 22936, 22938; KEGG R02059; MetaNetX MNXR95528.
- D-Glucosamine 6-phosphate + H2O → D-Fructose 6-phosphate + Ammonium in the cytosol. Glucosamine-6-phosphate deaminase (EC 3.5.99.6), encoded by gamA or nagBA. KEGG R00765; MetaNetX MNXR99905.
- D-Glucosamine 1-phosphate ⇌ D-Glucosamine 6-phosphate in the cytosol. Phosphoglucosamine mutase (EC 5.4.2.10), encoded by glmM. Rhea 23427, 23425; KEGG R02060; MetaNetX MNXR102526.
- Cellobiose + H2O → 2 D-Glucose in the extracellular space. Beta glucosidase  cellobiose (EC 3.2.1.21, 3.2.1.74), encoded by bglH. KEGG R00306, R06104; MetaNetX MNXR96241.
- H2O + Alpha Methyl D glucoside → D-Glucose + Methanol in the extracellular space. Beta glucosidase  methyl alpha D glucoside (EC 3.2.1.21), encoded by bglH. MetaNetX MNXR142673.
- H2O + Beta Methylglucoside → D-Glucose + Methanol in the extracellular space. Beta glucosidase (EC 3.2.1.21), encoded by bglH. MetaNetX MNXR96248.
- 4-(cytidine 5'-diphospho)-2-C-methyl-D-erythritol + ATP → 2-phospho-4-(cytidine 5'-diphospho)-2-C-methyl-D-erythritol + ADP + H+ in the cytosol. 4-(cytidine 5'-diphospho)-2-C-methyl-D-erythritol kinase (EC 2.7.1.148), encoded by ispE. Rhea 18437, 18440; KEGG R05634; MetaNetX MNXR96558.
- Ethanolamine → Acetaldehyde + Ammonium in the cytosol. Ethanolamine ammonia-lyase (EC 4.3.1.7), no gene assigned. Rhea 15313, 15314; KEGG R00749; MetaNetX MNXR97968.
- Formamide + H2O → Formate + Ammonium in the cytosol. FORAMD (EC 3.5.1.49), no gene assigned. Rhea 21948, 21951; KEGG R00524; MetaNetX MNXR99615.
- Glycolaldehyde + H2O + NAD+ → Glycolate + 2 H+ + NADH in the cytosol. Glycolaldehyde dehydrogenase (EC 1.2.1.21), encoded by aldY or aldX or dhaS. Rhea 20004, 20002; KEGG R01333; MetaNetX MNXR100060.
- Glycolate + O2 → Glyoxylate + Hydrogen peroxide in the cytosol. Glycolate oxidase (EC 1.1.3.15), encoded by glcD. Rhea 25314, 25313; KEGG R00475; MetaNetX MNXR100338.
- 2 Glyoxylate + H+ → 2 Hydroxy 3 oxopropanoate + CO2 in the cytosol. Glyoxalate carboligase (EC 4.1.1.47), encoded by poxB. Rhea 10138, 10139; KEGG R00013; MetaNetX MNXR100303.
- H2O + 2 H+ + (-)-Ureidoglycolate ⇌ CO2 + Glyoxylate + 2 Ammonium in the cytosol. Ureidoglycolate hydrolase (EC 3.5.3.19, 3.5.1.116), no gene assigned. Rhea 19811, 19810; KEGG R00469; MetaNetX MNXR105091.
- Glyoxylate + H2O + NAD+ → 2 H+ + NADH + Oxalate in the cytosol. Glyoxylate oxidase, encoded by dhaS or aldY or aldX. MetaNetX MNXR100304.
- H+ + Oxalate → CO2 + Formate in the cytosol. Oxalate decarboxylase (EC 4.1.1.2), encoded by oxdC or oxdD. Rhea 16512, 16509; KEGG R00522; MetaNetX MNXR102233.
- H2O + Sucrose 6-phosphate → D-Fructose + D-Glucose 6-phosphate in the cytosol. Beta-fructofuranosidase (EC 3.2.1.26), encoded by sacA. KEGG R03921; MetaNetX MNXR99590.
- ATP + D-Fructose → ADP + D-Fructose 6-phosphate + H+ in the cytosol. Hexokinase (D-fructose:ATP) (EC 2.7.1.1, 2.7.1.4), encoded by ydjE or gmuE. KEGG R00867; MetaNetX MNXR100614.
- D-Glucose ⇌ D-Fructose in the cytosol. Xylose isomerase (EC 5.3.1.5), encoded by xylA. Rhea 28546, 28547; KEGG R00307; MetaNetX MNXR105254.
- 5 Dehydro 4 deoxy D glucuronate ⇌ 4S 4 6 Dihydroxy 2 5 dioxohexanoate in the cytosol. 5 Dehydro 4 deoxy D glucuronate ketol isomerase, encoded by kduI. MetaNetX MNXR97492.
- 4S 4 6 Dihydroxy 2 5 dioxohexanoate + H+ + NADH → 2-Dehydro-3-deoxy-D-gluconate + NAD+ in the cytosol. 2 dehydro 3 deoxy D gluconate 5 dehydrogenase, encoded by kduD. MetaNetX MNXR138245.
- D Galactarate → 5 Dehydro 4 deoxy D glucarate + H2O in the cytosol. Galactarate dehydratase (EC 4.2.1.42), encoded by garD. Rhea 16008, 16006; KEGG R05608; MetaNetX MNXR99955.
- 5 Dehydro 4 deoxy D glucarate + H+ → 2 5 Dioxopentanoate + CO2 + H2O in the cytosol. 5 dehydro 4 deoxyglucarate dehydratase, encoded by kdgD. MetaNetX MNXR97069.
- 5 Dehydro 4 deoxy D glucarate → 2 Hydroxy 3 oxopropanoate + Pyruvate in the cytosol. 5 dehydro 4 deoxyglucarate aldolase (EC 4.1.2.20), no gene assigned. Rhea 27727, 27726; KEGG R02754; MetaNetX MNXR100219.
- Galactitol 1-phosphate + NAD+ ⇌ H+ + NADH + D-Tagatose 6-phosphate in the cytosol. Galactitol-1-phosphate dehydrogenase (EC 1.1.1.251), encoded by yjmD. KEGG R05571; MetaNetX MNXR100275.
- ATP + D-Tagatose 6-phosphate → ADP + H+ + D-Tagatose 1,6-biphosphate in the cytosol. Phosphofructokinase (EC 2.7.1.11, 2.7.1.144, 2.7.1.56), encoded by pfkA. Rhea 12420, 12421; KEGG R03236; MetaNetX MNXR102509.
- Galactomannan + H2O → D-Galactose in the cytosol. A galactosidase  galactomannan (EC 3.2.1.22), encoded by melA. MetaNetX MNXR100008.
- ATP + D-Galactose → ADP + Alpha-D-Galactose 1-phosphate + H+ in the cytosol. Galactokinase (EC 2.7.1.6), encoded by galK. Rhea 13556, 13554; KEGG R01092; MetaNetX MNXR99985.
- Alpha-D-Galactose 1-phosphate + H+ + UTP ⇌ Diphosphate + UDPgalactose in the cytosol. Galactose 1 phosphate uridylyltransferase (EC 2.7.7.10, 2.7.7.64), encoded by galT. Rhea 14211, 14210; KEGG R00502; MetaNetX MNXR100014.
- UDPglucose ⇌ UDPgalactose in the cytosol. UDPglucose 4-epimerase (EC 5.1.3.2), encoded by galE. Rhea 22170, 22168; KEGG R00291; MetaNetX MNXR143428.
- Galactose oligosaccharide + H2O → D-Galactose in the cytosol. A galactosidase  galactose oligosaccharides (EC 3.2.1.22), encoded by melA. MetaNetX MNXR100009.
- H2O + Stachyose → D-Galactose + Raffinose in the cytosol. A galactosidase  stachyose (EC 3.2.1.26, 3.2.1.22), encoded by melA. KEGG R06152, R03634; MetaNetX MNXR100010.
- H2O + Raffinose → D-Fructose + Melibiose in the cytosol. Raffinose hydrolyzing enzyme (EC 3.2.1.26), encoded by sacA. MetaNetX MNXR143330.
- H2O + Melibiose → D-Galactose + D-Glucose in the cytosol. A-galactosidase (melibiose) (EC 3.2.1.22), encoded by melA. MetaNetX MNXR138470.
- D-Glucose + NAD+ → D Glucono 1 5 lactone + H+ + NADH in the cytosol. Glucose 1 dehydrogenase  NAD (EC 1.1.1.118, 1.1.1.121), encoded by gdh. Rhea 14296, 14295; KEGG R00300; MetaNetX MNXR106461.
- ATP + D-Glucose → ADP + D-Glucose 6-phosphate + H+ in the cytosol. Hexokinase (D-glucose:ATP) (EC 2.7.1.1, 2.7.1.2), encoded by glcK. Rhea 17827, 17828; KEGG R00299; MetaNetX MNXR100612.
- 1 4 alpha D Glucosyl n C6H12O6 → Glycogen in the cytosol. 1 4 alpha glucan branching enzyme, encoded by glgB. MetaNetX MNXR100054.
- Glycogen + Phosphate → D-Glucose 1-phosphate in the cytosol. Glycogen phosphorylase, encoded by glgP. MetaNetX MNXR100214.
- 2 D-Glucose 1-phosphate → D Glucose 1 6 bisphosphate + D-Glucose in the cytosol. Glucose 1 phosphate phosphodismutase, encoded by mdxM. MetaNetX MNXR99845.
- ATP + D-Glucose 1-phosphate + H+ ⇌ ADPglucose + Diphosphate in the cytosol. Glucose-1-phosphate adenylyltransferase (EC 2.7.7.27), encoded by glgC or glgD. Rhea 12122, 12121; KEGG R00948; MetaNetX MNXR100243.
- ADPglucose → ADP + Glycogen + H+ in the cytosol. Glycogen synthase (ADPGlc) (EC 2.4.1.21), encoded by glgA. MetaNetX MNXR100223.
- Sucrose ⇌ Palatinose in the cytosol. Isomaltulose synthase (EC 5.4.99.11), no gene assigned. Rhea 24032, 24033; KEGG R00810, R06217; MetaNetX MNXR100882.
- ATP + Deoxyribose ⇌ 2-Deoxy-D-ribose 5-phosphate + ADP + H+ in the cytosol. Deoxyribokinase (EC 2.7.1.15), encoded by rbsK. KEGG R02750; MetaNetX MNXR97781.
- D-Glucuronate ⇌ D-Fructuronate in the cytosol. Glucuronate isomerase (D-glucuronate) (EC 5.3.1.12), encoded by uxaC. Rhea 13051, 13050; KEGG R01482; MetaNetX MNXR100468.
- D-Mannonate + NAD+ ⇌ D-Fructuronate + H+ + NADH in the cytosol. Mannonate oxidoreductase (EC 1.1.1.57), no gene assigned. Rhea 15729, 15732; KEGG R02454; MetaNetX MNXR101389.
- D-Galacturonate ⇌ D-Tagaturonate in the cytosol. Glucuronate isomerase (D-galacturonate) (EC 5.3.1.12), encoded by uxaC. KEGG R01983; MetaNetX MNXR100469.
- D-Altronate + NAD+ ⇌ H+ + NADH + D-Tagaturonate in the cytosol. Tagaturonate reductase (EC 1.1.1.58), encoded by uxaB. Rhea 17816, 17814; KEGG R02555; MetaNetX MNXR104710.
- Alpha L Arabinan + 3 H2O → 3 L-Arabinose in the extracellular space. Alpha N arabinofuranosidase, encoded by abfA or abfB. MetaNetX MNXR100955.
- H2O + Lactose → D-Galactose + D-Glucose in the cytosol. B-galactosidase (EC 3.2.1.23, 3.2.1.108), encoded by ganA. Rhea 10077, 10078; KEGG R06114, R01100; MetaNetX MNXR101000.
- H2O + 1D-myo-Inositol 1-phosphate → Myo-Inositol + Phosphate in the cytosol. Myo-inositol 1-phosphatase (EC 3.1.3.25), encoded by suhB. Rhea 27670, 27671; KEGG R01185; MetaNetX MNXR101570.
- Myo-Inositol + NAD+ → 2-Inosose + H+ + NADH in the cytosol. Inositol 2-dehydrogenase (EC 1.1.1.18), encoded by iolG. Rhea 16951, 16950; KEGG R01183; MetaNetX MNXR100842.
- 2-Inosose + ATP → ADP + Dihydroxyacetone phosphate + 2 H+ + Malonate semialdehyde in the cytosol. Inositol catabolic reactions  lumped, encoded by iolJ and iolB and iolC and iolD and iolE. MetaNetX MNXR100843.
- D-Mannonate → 2-Dehydro-3-deoxy-D-gluconate + H2O in the cytosol. D-mannonate hydrolyase (EC 4.2.1.8), encoded by uxuA. Rhea 20098, 20097; KEGG R05606; MetaNetX MNXR138624.
- H2O + Maltose 6'-phosphate → D-Glucose 6-phosphate + D-Glucose in the cytosol. Maltose 6  phosphate glucosidase (EC 3.2.1.122), encoded by malA. Rhea 20422, 20421; KEGG R06115, R00838; MetaNetX MNXR101336.
- D-Malate + NAD+ → CO2 + NADH + Pyruvate in the cytosol. Malate decarboxylating oxidoreductase (decarboxylating) (EC 1.1.1.83), encoded by ycsA. Rhea 18366, 18365; KEGG R00215; MetaNetX MNXR101339.
- 6-Phospho-beta-D-glucosyl-(1,4)-D-glucose + H2O → D-Glucose 6-phosphate + D-Glucose in the cytosol. 6-phospho-beta-glucosidase, encoded by licH or bglA. MetaNetX MNXR96242.
- FAD + D-Sorbitol ⇌ FADH2 + L Sorbose in the cytosol. D sorbitol dehydrogenase (EC 1.1.99.21), no gene assigned. KEGG R02925; MetaNetX MNXR104476.
- H2O + Myo Inositol hexakisphosphate → 1D myo inositol 1 3 4 5 6 pentakisphosphate + Phosphate in the cytosol. 3 phytase, encoded by phyC. MetaNetX MNXR101556.
- H2O + Sucrose → D-Fructose + D-Glucose in the cytosol. Sucrose hydrolyzing enzyme (EC 3.2.1.26, 3.2.1.10, 2.4.1.9, 2.4.1.10, 3.2.1.48, 3.2.1.20, 2.4.1.4), encoded by mdxL. KEGG R06087, R00801; MetaNetX MNXR104638.
- D-Mannose 1-phosphate ⇌ D-Mannose 6-phosphate in the cytosol. Phosphomannomutase (EC 5.4.2.8), encoded by pgcA. Rhea 11141, 11143; KEGG R01818; MetaNetX MNXR101729.
- O2 + Quercetin → 2 Protocatechoylphloroglucinolcarboxylate + Carbon monoxide in the cytosol. Quercetin 2 3 dioxygenase (EC 1.13.11.24), encoded by qdoI. Rhea 15381, 15383; KEGG R02156; MetaNetX MNXR103391.
- L-Rhamnose ⇌ L-Rhamnulose in the cytosol. L-rhamnose isomerase (EC 5.3.1.14), encoded by rhaA. Rhea 23161, 23163; KEGG R02437; MetaNetX MNXR104038.
- ATP + L-Rhamnulose → ADP + H+ + L-Rhamnulose 1-phosphate in the cytosol. Rhamnulokinase (EC 2.7.1.5), encoded by rhaB. Rhea 20119, 20117; KEGG R03014; MetaNetX MNXR104039.
- NAD+ + D-Sorbitol → D-Fructose + H+ + NADH in the cytosol. D sorbitol dehydrogenase  D fructose producing (EC 1.1.1.14, 1.1.1.15), encoded by gutB. Rhea 33032, 33033; KEGG R00875; MetaNetX MNXR104283.
- FADH2 [cytosol] + 2 H+ [extracellular space] + Menaquinone 7 [cytosol] → FAD [cytosol] + 2 H+ [cytosol] + Menaquinol 7 [cytosol]. Succinate dehydrogenase, encoded by sdhC and sdhA and sdhB. MetaNetX MNXR104631.
- H+ + L-tartrate → CO2 + (R)-Glycerate in the cytosol. Tartrate decarboxylase (EC 4.1.1.73), encoded by ycsA. Rhea 13320, 13318; KEGG R01751; MetaNetX MNXR104719.
- NAD+ + L-tartrate ⇌ H+ + NADH + Oxaloglycolate in the cytosol. Tartrate dehydrogenase (EC 1.1.1.93), encoded by ycsA. Rhea 15211, 15210; KEGG R06180; MetaNetX MNXR104720.
- NAD+ + Meso Tartaric acid ⇌ H+ + NADH + Oxaloglycolate in the cytosol. Tartrate dehydrogenase (EC 1.1.1.93), encoded by ycsA. Rhea 16460, 16458; KEGG R02545; MetaNetX MNXR104721.
- H2O + Alpha,alpha'-Trehalose 6-phosphate → D-Glucose 6-phosphate + D-Glucose in the cytosol. Trehalose-6-phosphate hydrolase (EC 3.2.1.93, 3.2.1.122), encoded by treA. Rhea 23009, 23010; KEGG R06113, R00837; MetaNetX MNXR104925.
- UDP-N-acetyl-D-glucosamine ⇌ UDP-N-acetyl-D-mannosamine in the cytosol. UDP-N-acetylglucosamine 2-epimerase (EC 5.1.3.14), encoded by mnaA. Rhea 17214, 17215; KEGG R00420; MetaNetX MNXR141025.
- H2O + UDP-N-acetyl-D-glucosamine ⇌ N-Acetyl-D-mannosamine + H+ + UDP in the cytosol. UDP-N-acetyl-D-glucosamine 2-epimerase (Hydrolysis) (EC 5.1.3.7, 5.1.3.14, 3.2.1.183), encoded by mnaA. Rhea 30683, 30686; KEGG R00414; MetaNetX MNXR105025.
- UDP-N-acetyl-D-glucosamine → UDP N acetyl D galactosamine in the cytosol. UDP N acetylglucosamine 4 epimerase (EC 5.1.3.7, 5.1.3.2), encoded by ytcB or galE. KEGG R00418; MetaNetX MNXR105027.
- H2O + NAD+ + Nonanal → 2 H+ + NADH + Nonanoate in the cytosol. Aldehyde dehydrogenase  nonanal  NAD, encoded by aldX or aldY or dhaS. MetaNetX MNXR95761.
- H2O + Salicin 6-phosphate → 2 Hydroxymethyl phenol + D-Glucose 6-phosphate in the cytosol. Salicin 6 phosphate glucohydrolase (EC 3.2.1.86), encoded by licH or bglA. MetaNetX MNXR95104.
- 1 4 beta D Xylan + H2O → D-Xylose in the cytosol. Xylan 1 4 beta xylosidase, encoded by abfB. MetaNetX MNXR105248.
- D-Xylose ⇌ D-Xylulose in the cytosol. Xylose isomerase (EC 5.3.1.5), encoded by xylA. Rhea 22818, 22816; KEGG R01432; MetaNetX MNXR105253.
- ATP + D-Xylulose → ADP + H+ + D-Xylulose 5-phosphate in the cytosol. Xylulokinase (EC 2.7.1.17), encoded by xylB. Rhea 10966, 10965; KEGG R01639; MetaNetX MNXR105255.
- Decanal + H2O + NAD+ → Decanoate (n-C10:0) + 2 H+ + NADH in the cytosol. Aldehyde dehydrogenase  decanal  NAD, encoded by aldX or dhaS or aldY. MetaNetX MNXR95733.
- H2O + NAD+ + Undecanal → 2 H+ + NADH + Undecanoate in the cytosol. Aldehyde dehydrogenase  undecanal  NAD (EC 1.2.1.19), encoded by aldX or aldY or dhaS. MetaNetX MNXR95734.
- Dodecanal + H2O + NAD+ → Dodecanoate (n-C12:0) + 2 H+ + NADH in the cytosol. Aldehyde dehydrogenase  dodecanal  NAD, encoded by aldX or dhaS or aldY. MetaNetX MNXR95735.
- H2O + NAD+ + Tridecanal → 2 H+ + NADH + Tridecanoate in the cytosol. Aldehyde dehydrogenase  tridecanal  NAD, encoded by aldX or aldY or dhaS. MetaNetX MNXR95736.
- H2O + NAD+ + Tetradecanal → 2 H+ + NADH + Tetradecanoate (n-C14:0) in the cytosol. Aldehyde dehydrogenase  tetradecanal  NAD, encoded by aldX or aldY or dhaS. MetaNetX MNXR95737.
- H2O + NAD+ + Pentadecanal → 2 H+ + NADH + Pentadecanoate C150 in the cytosol. Aldehyde dehydrogenase  pentadecanal  NAD, encoded by aldX or aldY or dhaS. MetaNetX MNXR95738.
- H2O + Hexadecanal + NAD+ → 2 H+ + Hexadecanoate (n-C16:0) + NADH in the cytosol. Aldehyde dehydrogenase  hexadecanal  NAD (EC 1.2.1.48, 1.2.1.3, 1.2.1.5), encoded by aldX or aldY or dhaS. Rhea 33741, 33742; KEGG R01704; MetaNetX MNXR95739.
- H2O + Heptadecanal + NAD+ → 2 H+ + Heptadecanoate C170 + NADH in the cytosol. Aldehyde dehydrogenase  heptadecanal  NAD, encoded by aldX or aldY or dhaS. MetaNetX MNXR95740.
- H2O + NAD+ + Octadecanal → 2 H+ + NADH + Octadecanoate (n-C18:0) in the cytosol. Aldehyde dehydrogenase  octadecanal  NAD, encoded by aldX or aldY or dhaS. Rhea 44022, 44021; MetaNetX MNXR95741.
- Formaldehyde + H2O + NAD+ → Formate + 2 H+ + NADH in the cytosol. Aldehyde dehydrogenase  formaldehyde  NAD (EC 1.2.1.46), encoded by aldY or aldX or dhaS. Rhea 16426, 16425; KEGG R00604; MetaNetX MNXR95732.
- H2O + Imidazole 4 acetaldehyde + NAD+ → 2 H+ + Imidazole 4 acetate + NADH in the cytosol. Aldehyde dehydrogenase  NAD (EC 1.2.1.3), encoded by dhaS or aldX or aldY. Rhea 31059, 31060; KEGG R04065; MetaNetX MNXR95745.
- H2O + NAD+ + Propanal → 2 H+ + NADH + Propionate (n-C3:0) in the cytosol. Aldehyde dehydrogenase  propanal  NAD, encoded by aldX or aldY or dhaS. MetaNetX MNXR95751.
- ATP + CoA + Propionate (n-C3:0) → AMP + Propanoyl-CoA + Diphosphate in the cytosol. Acetyl-CoA synthase (propionate) (EC 6.2.1.17), encoded by acsA. MetaNetX MNXR95222.
- Phosphate + Propanoyl-CoA ⇌ CoA + Propanoyl phosphate in the cytosol. Phosphate acetyltransferase (EC 2.3.1.8, 2.3.1.222), encoded by pta. Rhea 28046, 28049; KEGG R00921; MetaNetX MNXR102416.
- ADP + Propanoyl phosphate ⇌ ATP + Propionate (n-C3:0) in the cytosol. Propionate kinase (EC 2.7.2.15), encoded by ackA. MetaNetX MNXR95897.
- ATP + Bicarbonate + Propanoyl-CoA → ADP + H+ + (S)-Methylmalonyl-CoA + Phosphate in the cytosol. Propionyl-CoA carboxylase (EC 6.4.1.3), encoded by yqjD or ldeE. Rhea 23721, 23723; KEGG R01859; MetaNetX MNXR103100.
- Aminoacetaldehyde + H2O + NAD+ → Glycine + H+ + NADH in the cytosol. Aldehyde dehydrogenase  aminoacetaldehyde  NAD, encoded by aldY or aldX or dhaS. MetaNetX MNXR95752.
- D Glucurone + 2 H2O + NAD+ → D-Glucarate + 3 H+ + NADH in the cytosol. Aldehyde dehydrogenase  D Glucuronolactone  NADH (EC 1.2.1.3), encoded by aldX or dhaS or aldY. Rhea 30886, 30885; KEGG R02957; MetaNetX MNXR95753.
- D-Glucarate → 5 Dehydro 4 deoxy D glucarate + H2O in the cytosol. Glucarate dehydratase (EC 4.2.1.40), encoded by gudD. Rhea 14574, 14576; KEGG R02752; MetaNetX MNXR100220.
- Butanal + H2O + NAD+ → Butyrate (n-C4:0) + 2 H+ + NADH in the cytosol. Aldehyde dehydrogenase (butanal, NAD), encoded by aldX or aldY or dhaS. MetaNetX MNXR95755.
- ATP + Butyrate (n-C4:0) ⇌ ADP + Butanoyl phosphate in the cytosol. Butyrate kinase (EC 2.7.2.7), encoded by buk. MetaNetX MNXR96349.
- Butanoyl-CoA + Phosphate ⇌ Butanoyl phosphate + CoA in the cytosol. Phosphate butyryltransferase (EC 2.3.1.19), encoded by ptb or pta. Rhea 20894, 20895; KEGG R01174; MetaNetX MNXR102390.
- H2O + S Methylmalonate semialdehyde + NAD+ → 2 H+ + Methylmalonate + NADH in the cytosol. Aldehyde dehydrogenase  methylmalonate semialdehyde  NAD, encoded by aldX or aldY or dhaS. MetaNetX MNXR95756.
- H2O + NAD+ + Pentanal → 2 H+ + NADH + Pentanoate in the cytosol. Aldehyde dehydrogenase  pentanal  NAD (EC 1.2.1.19, 1.2.1.3, 1.2.1.24), encoded by aldX or aldY or dhaS. MetaNetX MNXR95757.
- H2O + Hexanal + NAD+ → 2 H+ + Hexanoate (n-C6:0) + NADH in the cytosol. Aldehyde dehydrogenase  hexanal  NAD (EC 1.2.1.48, 1.2.1.3, 1.2.1.36, 1.2.1.5), encoded by aldX or aldY or dhaS. MetaNetX MNXR95758.
- H2O + Heptanal + NAD+ → 2 H+ + Heptanoate + NADH in the cytosol. Aldehyde dehydrogenase  heptanal  NAD, encoded by aldX or aldY or dhaS. Rhea 44109, 44110; MetaNetX MNXR95759.
- H2O + NAD+ + Octanal → 2 H+ + NADH + Octanoate (n-C8:0) in the cytosol. Aldehyde dehydrogenase  octanal  NAD (EC 1.2.1.3), encoded by aldX or dhaS or aldY. Rhea 44103, 44100; MetaNetX MNXR95760.
- ATP + D-Fructose 1-phosphate → ADP + D-Fructose 1,6-bisphosphate + H+ in the cytosol. Fructose-1-phosphate kinase (EC 2.7.1.56), encoded by fruK. Rhea 14216, 14213; MetaNetX MNXR99652.
- H2O + Maltoheptaose → D-Glucose + Maltohexaose in the cytosol. Maltodextrin glucosidase (maltoheptaose) (EC 3.2.1.20), encoded by mdxL. MetaNetX MNXR101623.
- H2O + Maltohexaose → D-Glucose + Maltopentaose in the cytosol. Maltodextrin glucosidase (maltohexaose) (EC 3.2.1.20), encoded by mdxL. MetaNetX MNXR101622.
- H2O + Maltopentaose → D-Glucose + Maltotetraose in the cytosol. Maltodextrin glucosidase (maltopentaose) (EC 3.2.1.20, 3.2.1.74), encoded by mdxL. MetaNetX MNXR101621.
- H2O + Maltotetraose → D-Glucose + Maltotriose in the cytosol. Maltodextrin glucosidase (maltotetraose), encoded by mdxL. MetaNetX MNXR101620.
- H2O + Maltotriose → D-Glucose + Maltose in the cytosol. Maltodextrin glucosidase (maltotriose) (EC 3.2.1.20), encoded by mdxL. MetaNetX MNXR101619.
- H2O + Maltose → 2 D-Glucose in the cytosol. Alpha glucosidase (EC 3.2.1.20), encoded by mdxL. KEGG R00028; MetaNetX MNXR101350.
- Maltose + Phosphate → Beta D Glucose 1 phosphate + D-Glucose in the cytosol. Maltose phosphorylase (EC 2.4.1.8), encoded by mdxK. Rhea 21118, 21116; KEGG R06040, R01555; MetaNetX MNXR101717.
- Dextrin + 2 H2O → 2 D-Glucose in the cytosol. Maltodextrin glucosidase  dextrin, encoded by mdxL. MetaNetX MNXR101624.
- H2O + Isomaltose → 2 D-Glucose in the cytosol. Maltodextrin glucosidase  isomaltose (EC 3.2.1.10), encoded by mdxL. MetaNetX MNXR101625.
- 2-Phosphoglycolate + H2O → Glycolate + Phosphate in the cytosol. Phosphoglycolate phosphatase (EC 3.1.3.18), encoded by glpW. Rhea 14369, 14371; KEGG R01334; MetaNetX MNXR102543.